Organism: Arabidopsis thaliana
EC: 4.6.1.12

Function:
Enzyme of the plastid non-mevalonate pathway for isoprenoid biosynthesis that converts 4-diphosphocytidyl-2C-methyl-D-erythritol 2-phosphate into 2C-methyl-D-erythritol 2,4-cyclodiphosphate and CMP. Also converts 4-diphosphocytidyl-2C-methyl-D-erythritol into 2C-methyl-D-erythritol 3,4-cyclophosphate and CMP. Is essential for chloroplast development.

Reactions catalysed:
2-phospho-4-(cytidine 5'-diphospho)-2-C-methyl-D-erythritol + Cytidine monophosphate =>  2-C-Methyl-D-erythritol-2,4-cyclodiphosphate

Enzyme or complex: 2-C-methyl-D-erythritol 2,4-cyclodiphosphate synthase, chloroplastic (ISPF, UniProt Q9CAK8)